VNX1 (SGD:S000005265)
Organism: Saccharomyces cerevisiae S288C
Type: Gene Ontology causal activity model

Annotated activities:
- VNX1 has calcium:proton antiporter activity [mutant phenotype: PMID 20578725]
- VNX1 acts in proton transmembrane transport [mutant phenotype: PMID 20578725]
- VNX1 acts in sodium ion transport [mutant phenotype: PMID 17588950]
- VNX1 acts in potassium ion transport [mutant phenotype: PMID 17588950]
- VNX1 has potassium:proton antiporter activity [mutant phenotype: PMID 17588950]
- VNX1 has sodium:proton antiporter activity [mutant phenotype: PMID 17588950]
Other statements:
- VNX1 (located in endoplasmic reticulum membrane) [direct assay: PMID 20578725]
- VNX1 (located in fungal-type vacuole membrane) [direct assay: PMID 20709757]
- VNX1 (located in fungal-type vacuole) [direct assay: PMID 17588950]
- VNX1 (located in vacuole-mitochondrion membrane contact site) [direct assay: PMID 25026036]